taurine-ursodeoxycholate conjugate
Mus musculus, Comparative Toxicogenomics Database, MeSH C030141

Interactions in context:
- taurine-ursodeoxycholate conjugate promotes the reaction [LEP gene mutant form results in increased expression of AACS mRNA] (PMID 21079772)
- taurine-ursodeoxycholate conjugate promotes the reaction [LEP gene mutant form results in decreased expression of ABCB11 mRNA] (PMID 21079772)
- taurine-ursodeoxycholate conjugate inhibits the reaction [LEP gene mutant form results in increased expression of ACACA mRNA] (PMID 21079772)
- taurine-ursodeoxycholate conjugate inhibits the reaction [LEP gene mutant form results in increased expression of ACACB mRNA] (PMID 21079772)
- taurine-ursodeoxycholate conjugate promotes the reaction [LEP gene mutant form results in decreased expression of ACSS2 mRNA] (PMID 21079772)
- taurine-ursodeoxycholate conjugate inhibits the reaction [LEP gene mutant form results in increased expression of AQP4 mRNA] (PMID 21079772)
- taurine-ursodeoxycholate conjugate inhibits the reaction [LEP gene mutant form results in increased expression of BDH1 mRNA] (PMID 21079772)
- taurine-ursodeoxycholate conjugate promotes the reaction [LEP gene mutant form results in increased expression of CD36 mRNA] (PMID 21079772)
- taurine-ursodeoxycholate conjugate inhibits the reaction [LEP gene mutant form results in decreased expression of CES3B mRNA] (PMID 21079772)
- taurine-ursodeoxycholate conjugate inhibits the reaction [LEP gene mutant form results in decreased expression of CSAD mRNA] (PMID 21079772)
- taurine-ursodeoxycholate conjugate inhibits the reaction [LEP gene mutant form results in increased expression of CYP2A22 mRNA] (PMID 21079772)
- taurine-ursodeoxycholate conjugate inhibits the reaction [LEP gene mutant form results in increased expression of CYP2B13 mRNA] (PMID 21079772)
- taurine-ursodeoxycholate conjugate inhibits the reaction [LEP gene mutant form results in decreased expression of CYP4A12B mRNA] (PMID 21079772)
- taurine-ursodeoxycholate conjugate promotes the reaction [LEP gene mutant form results in decreased expression of CYP7A1 mRNA] (PMID 21079772)
- taurine-ursodeoxycholate conjugate inhibits the reaction [LEP gene mutant form results in decreased expression of DUSP1 mRNA] (PMID 21079772)
- taurine-ursodeoxycholate conjugate promotes the reaction [LEP gene mutant form results in decreased expression of ELOVL3 mRNA] (PMID 21079772)
- taurine-ursodeoxycholate conjugate inhibits the reaction [LEP gene mutant form results in increased expression of ELOVL5 mRNA] (PMID 21079772)
- taurine-ursodeoxycholate conjugate inhibits the reaction [LEP gene mutant form results in increased expression of ELOVL6 mRNA] (PMID 21079772)
- taurine-ursodeoxycholate conjugate inhibits the reaction [LEP gene mutant form results in increased expression of FADS2 mRNA] (PMID 21079772)
- taurine-ursodeoxycholate conjugate inhibits the reaction [LEP gene mutant form results in increased expression of FASN mRNA] (PMID 21079772)
- taurine-ursodeoxycholate conjugate inhibits the reaction [LEP gene mutant form results in increased expression of FMO3 mRNA] (PMID 21079772)
- taurine-ursodeoxycholate conjugate inhibits the reaction [LEP gene mutant form results in increased expression of GPAM mRNA] (PMID 21079772)
- taurine-ursodeoxycholate conjugate inhibits the reaction [LEP gene mutant form results in increased expression of GSTA1 mRNA] (PMID 21079772)
- taurine-ursodeoxycholate conjugate inhibits the reaction [LEP gene mutant form results in increased expression of GSTA2 mRNA] (PMID 21079772)
- taurine-ursodeoxycholate conjugate inhibits the reaction [LEP gene mutant form results in increased expression of GSTM2 mRNA] (PMID 21079772)
- taurine-ursodeoxycholate conjugate inhibits the reaction [LEP gene mutant form results in increased expression of GSTM3 mRNA] (PMID 21079772)
- taurine-ursodeoxycholate conjugate promotes the reaction [LEP gene mutant form results in decreased expression of KEG1 mRNA] (PMID 21079772)
- taurine-ursodeoxycholate conjugate promotes the reaction [LEP gene mutant form results in increased expression of LCN2 mRNA] (PMID 21079772)
- taurine-ursodeoxycholate conjugate inhibits the reaction [LEP gene mutant form results in decreased expression of LIPG mRNA] (PMID 21079772)
- taurine-ursodeoxycholate conjugate inhibits the reaction [LEP gene mutant form results in increased expression of LRTM1 mRNA] (PMID 21079772)
- taurine-ursodeoxycholate conjugate inhibits the reaction [LEP gene mutant form results in increased expression of ME1 mRNA] (PMID 21079772)
- taurine-ursodeoxycholate conjugate inhibits the reaction [LEP gene mutant form results in increased expression of OSBPL3 mRNA] (PMID 21079772)
- taurine-ursodeoxycholate conjugate inhibits the reaction [LEP gene mutant form results in increased expression of PLS1 mRNA] (PMID 21079772)
- taurine-ursodeoxycholate conjugate inhibits the reaction [LEP gene mutant form results in increased expression of SCD2 mRNA] (PMID 21079772)
- taurine-ursodeoxycholate conjugate inhibits the reaction [LEP gene mutant form results in increased expression of SLC35F2 mRNA] (PMID 21079772)
- taurine-ursodeoxycholate conjugate inhibits the reaction [LEP gene mutant form results in increased expression of SREBF1 mRNA] (PMID 21079772)
- taurine-ursodeoxycholate conjugate inhibits the reaction [LEP gene mutant form results in increased expression of SULT1E1 mRNA] (PMID 21079772)
- taurine-ursodeoxycholate conjugate inhibits the reaction [LEP gene mutant form results in increased expression of SULT2A4 mRNA] (PMID 21079772)
- taurine-ursodeoxycholate conjugate inhibits the reaction [LEP gene mutant form results in increased expression of SULT3A1 mRNA] (PMID 21079772)
- taurine-ursodeoxycholate conjugate inhibits the reaction [LEP gene mutant form results in increased expression of THEMIS mRNA] (PMID 21079772)
- taurine-ursodeoxycholate conjugate inhibits the reaction [LEP gene mutant form results in increased expression of TUBB2A mRNA] (PMID 21079772)
- taurine-ursodeoxycholate conjugate promotes the reaction [LEP gene mutant form results in decreased expression of LIPC mRNA] (PMID 21079772)
- taurine-ursodeoxycholate conjugate promotes the reaction [LEP gene mutant form results in decreased expression of NUDT7 mRNA] (PMID 21079772)
- taurine-ursodeoxycholate conjugate promotes the reaction [LEP gene mutant form results in increased expression of MT1 mRNA] (PMID 21079772)
